Mascareñas reported a highly regioselective Au-catalyzed intermolecular [2 + 2] cycloaddition of allenamide 441 with various alkenes 442 for the synthesis of cyclobutanes 443 ()
PMC4539064
